Regulon: SKO1 regulon (part 2 of 3)
Species: Candida albicans SC5314
Database: YEASTRACT+
Systematic name: C1_03770W_A
Product: Sko1p
Targets: 4110 genes: 88 with DNA binding evidence, 4087 with expression evidence, 65 with both
Sign: positive means that the factor raises the gene's expression

C1_11000C_A, C1_11110C_A, C1_11370C_A, C1_11560C_A, C1_11600W_A, C1_11740W_A, C1_11770C_A, C1_11800C_A, C1_11880W_A, C1_11900C_A, C1_11910W_A, C1_11940C_A, CWP419, C1_12180C_A, C1_12280C_A, C1_12330W_A, C1_12350W_A, C1_12440W_A, C1_12530C_A, C1_12570C_A, C1_12610W_A, C1_12660W_A, C1_12670C_A, C1_12680W_A, C1_12690C_A,
C1_12700W_A, C1_12720C_A, C1_12750C_A, RIB7, C1_12820C_A, C1_12920C_A, C1_13010W_A, C1_13030C_A, C1_13060C_A, C1_13130C_A, C1_13280C_A, C1_13330C_A, C1_13370W_A, C1_13380W_A, C1_13560W_A, C1_13720W_A, C1_13820C_A, C1_14020W_A, C1_14080W_A, C1_14090W_A, C1_14160W_A, C1_14170W_A, C1_14200W_A, C1_14270W_A, C1_14310W_A,
HMA1, C2_00310W_A, C2_00320W_A, C2_00410C_A, C2_00550W_A, C2_00620C_A, C2_00650W_A, C2_00690W_A, C2_00750W_A, C2_00790C_A, C2_00820W_A, C2_00840W_A, C2_00880W_A, C2_00920W_A, C2_00940W_A, C2_01070W_A, C2_01240C_A, C2_01450C_A, C2_01690W_A, C2_01740C_A, C2_01750C_A, C2_01760C_A, C2_01820C_A, C2_01860C_A, C2_01930C_A,
C2_01960C_A, C2_02120W_A, C2_02140C_A, C2_02150C_A, C2_02170W_A, C2_02270C_A, C2_02280W_A, C2_02580W_A, C2_02660W_A, C2_02710C_A, C2_02720W_A, C2_02820C_A, ERI1, C2_02960C_A, C2_03000C_A, C2_03130W_A, C2_03450W_A, C2_03490C_A, C2_03560C_A, C2_03570C_A, C2_03700W_A, MNN41, C2_03830W_A, SMX2, C2_03950W_A,
C2_04000C_A, C2_04090W_A, C2_04110W_A, C2_04160W_A, C2_04180C_A, RIM111, C2_04330C_A, TIF33, C2_04380C_A, C2_04400W_A, C2_04430W_A, C2_04450W_A, C2_04570W_A, C2_04670W_A, C2_04700C_A, C2_04730W_A, C2_04740C_A, C2_04820W_A, C2_04960C_A, C2_04990W_A, C2_05040C_A, C2_05050C_A, C2_05080C_A, C2_05220C_A, C2_05270W_A,
C2_05300C_A, C2_05380W_A, C2_05390C_A, C2_05400W_A, C2_05510C_A, C2_05520W_A, SNP1, C2_05590C_A, C2_05670C_A, C2_05800C_A, C2_05830C_A, C2_05840W_A, C2_05850C_A, C2_05910W_A, C2_05960C_A, C2_05980C_A, C2_06140C_A, C2_06320W_A, C2_06440C_A, C2_06480W_A, C2_06660W_A, C2_06740W_A, C2_06750C_A, C2_06790W_A, C2_06800C_A,
C2_06950C_A, C2_07010W_A, C2_07030C_A, C2_07040W_A, C2_07200W_A, C2_07250C_A, C2_07290W_A, C2_07540W_A, C2_07680W_A, C2_07720C_A, C2_07740W_A, C2_07760W_A, C2_07800W_A, C2_07920W_A, C2_08030W_A, C2_08090W_A, C2_08150W_A, C2_08160C_A, C2_08180C_A, C2_08200W_A, C2_08380C_A, C2_08510W_A, C2_08540C_A, C2_08700C_A, C2_08750W_A,
C2_08830W_A, C2_08840W_A, C2_08920W_A, C2_09000C_A, C2_09050C_A, C2_09160W_A, C2_09290W_A, C2_09310C_A, C2_09330C_A, PPR11, C2_09420W_A, C2_09500W_A, C2_09570C_A, C2_09680W_A, C2_09780C_A, C2_09930W_A, PPR7, C2_10130W_A, UBP8, C2_10160W_A, MET32, C2_10630W_A, C2_10790C_A, C2_10810W_A, C3_00120W_A,
C3_00160C_A, C3_00340W_A, C3_00420W_A, C3_00530C_A, C3_00660W_A, C3_00840C_A, NDU1, C3_00990C_A, C3_01100W_A, MNE1, C3_01120W_A, C3_01140W_A, C3_01150C_A, C3_01170W_A, C3_01430W_A, C3_01440C_A, C3_01520C_A, C3_01560W_A, C3_01680C_A, C3_01780C_A, C3_01800C_A, C3_01850W_A, PMP3, C3_02020W_A, C3_02030W_A,
C3_02040C_A, C3_02060W_A, C3_02180C_A, C3_02190C_A, C3_02210C_A, C3_02350W_A, PET111, C3_02670W_A, C3_02690C_A, C3_02720W_A, NSG2, C3_02910W_A, C3_03070W_A, C3_03110W_A, C3_03200C_A, C3_03380W_A, C3_03530W_A, C3_03780W_A, C3_03840C_A, C3_03980C_A, SNU13, C3_04510W_A, C3_04620C_A, C3_05060W_A, C3_05120C_A,
C3_05140C_A, C3_05150W_A, C3_05280C_A, C3_05380W_A, C3_05430W_A, C3_05460W_A, C3_05750C_A, C3_05760W_A, C3_05800W_A, C3_05860C_A, C3_05900W_A, C3_05940C_A, C3_05950W_A, C3_06040W_A, C3_06050C_A, C3_06240C_A, C3_06370C_A, C3_06410C_A, C3_06420C_A, C3_06530W_A, C3_06540C_A, C3_06740W_A, C3_06760W_A, C3_06800C_A, C3_06830C_A,
IML3, C3_06940W_A, C3_06950W_A, C3_06970W_A, C3_07070C_A, C3_07120W_A, C3_07140C_A, C3_07290W_A, C3_07350W_A, C3_07390C_A, C3_07420W_A, C3_07540C_A, C3_07550C_A, C3_07580W_A, C3_07690C_A, C3_07700W_A, C3_07760C_A, C3_07850W_A, C4_00530C_A, C4_00660W_A, C4_00740W_A, C4_00800W_A, C4_00810C_A, C4_00820W_A, C4_00860C_A,
C4_00880W_A, C4_00910C_A, C4_01120C_A, C4_01310W_A, C4_01340W_A, C4_01460C_A, C4_01560C_A, C4_01820C_A, C4_01930C_A, C4_02090C_A, C4_02170C_A, HQD2, C4_02260C_A, C4_02430W_A, C4_02460W_A, C4_02510W_A, C4_02670W_A, C4_02720C_A, C4_02740W_A, C4_02770C_A, C4_02960W_A, C4_03000C_A, C4_03040W_A, C4_03050C_A, C4_03140C_A,
C4_03170W_A, C4_03410W_A, C4_03530W_A, C4_03700W_A, C4_03730C_A, C4_03750C_A, C4_03780C_A, C4_03830W_A, C4_03850W_A, C4_03950C_A, C4_04120C_A, C4_04130W_A, C4_04140W_A, C4_04180C_A, C4_04300C_A, C4_04330C_A, C4_04510W_A, OMA1, C4_04810C_A, C4_04820C_A, C4_04980W_A, C4_05010W_A, C4_05200C_A, PIS1, C4_05220C_A,
C4_05230C_A, C4_05260W_A, C4_05310W_A, C4_05330C_A, C4_05360C_A, C4_05400C_A, C4_05580C_A, C4_05650W_A, C4_05820W_A, C4_06210C_A, C4_06370C_A, C4_06440C_A, C4_06450W_A, TCA17, C4_06470W_A, CCJ1, C4_06670W_A, C4_06680C_A, C4_06840W_A, C4_06850C_A, C4_06860C_A, C4_07020C_A, C4_07060W_A, C4_07130W_A, C4_07140W_A,
C4_07150W_A, C4_07240W_A, C5_00030W_A, C5_00130C_A, C5_00250C_A, C5_00260W_A, C5_00280C_A, DNF2, C5_00620W_A, C5_00760W_A, C5_00820W_A, C5_01020C_A, C5_01040W_A, C5_01050C_A, C5_01110W_A, PPR4, C5_01220W_A, C5_01350W_A, C5_01430C_A, C5_01550C_A, C5_01610W_A, C5_01710C_A, C5_01730W_A, C5_01870W_A, C5_01890W_A,
C5_01900C_A, C5_02010C_A, C5_02280C_A, C5_02320C_A, C5_02330W_A, OPY1, C5_02590C_A, C5_02620C_A, C5_02660C_A, C5_02680W_A, C5_02740W_A, C5_02820C_A, C5_02980C_A, C5_02990W_A, RUT1, C5_03100C_A, C5_03110C_A, C5_03120W_A, C5_03150W_A, C5_03290C_A, C5_03410C_A, C5_03430W_A, C5_03460C_A, C5_03480C_A, C5_03530C_A,
C5_03550W_A, C5_03640W_A, C5_03690W_A, C5_03810C_A, C5_03850W_A, C5_03880C_A, C5_03910C_A, C5_03920C_A, C5_03950W_A, C5_03960W_A, C5_03970W_A, C5_04030W_A, C5_04120C_A, C5_04140W_A, C5_04290C_A, C5_04300C_A, C5_04340W_A, C5_04530W_A, C5_04840C_A, C5_04850W_A, C5_04860C_A, C5_04890C_A, C5_04910W_A, C5_04950C_A, C5_04960W_A,
C5_04990W_A, MSS2, C5_05180W_A, C5_05250C_A, PSY4, C5_05270C_A, C5_05340W_A, RHT1, C6_00270W_A, SME1, C6_00550W_A, C6_01020W_A, C6_01040C_A, C6_01120C_A, C6_01210W_A, C6_01350W_A, C6_01450C_A, C6_01560W_A, C6_01870C_A, C6_01880W_A, C6_01890C_A, C6_01980C_A, C6_02110W_A, C6_02250W_A, C6_02280W_A,
C6_02330W_A, C6_02350C_A, C6_02370C_A, C6_02380W_A, C6_02480W_A, C6_02690C_A, C6_02810C_A, C6_02900C_A, C6_02960W_A, C6_02970C_A, C6_02980C_A, C6_03040C_A, C6_03070C_A, C6_03110C_A, EMF1, C6_03210C_A, C6_03220W_A, C6_03390W_A, C6_03440W_A, C6_03470W_A, C6_03550C_A, C6_03730C_A, PHO80, C6_04060W_A, C6_04110W_A,
C6_04150W_A, C6_04180W_A, C6_04250W_A, C6_04260C_A, C6_04560W_A, C7_00160C_A, C7_00190W_A, C7_00330C_A, C7_00460W_A, C7_00490C_A, C7_00500W_A, C7_00630C_A, C7_00680W_A, C7_00780W_A, C7_00810W_A, C7_01000C_A, C7_01010W_A, C7_01020C_A, C7_01060W_A, C7_01130C_A, C7_01210C_A, C7_01270C_A, C7_01350C_A, FMP28, QCE1,
C7_01380W_A, C7_01390W_A, C7_01440W_A, SPC72, C7_01490W_A, C7_01500W_A, C7_01510W_A, C7_01600W_A, C7_01680C_A, C7_01700W_A, C7_01880C_A, C7_01950W_A, C7_02120C_A, C7_02280W_A, C7_02290W_A, C7_02340C_A, C7_02550C_A, C7_02670W_A, EPT1, DOA10, C7_02930C_A, C7_03000C_A, C7_03050W_A, C7_03160W_A, C7_03270W_A,
C7_03280C_A, C7_03310W_A, C7_03380W_A, C7_03400C_A, C7_03470W_A, C7_03500W_A, C7_03590C_A, C7_03620C_A, C7_03640C_A, C7_03800W_A, C7_03820C_A, C7_03840W_A, C7_03850W_A, C7_03970C_A, C7_03990C_A, C7_04070C_A, C7_04090C_A, C7_04200C_A, CAC2, CAN1, CBR1, CCC1, CCC2, CCN1, CCT7,
CDC13, CDC20, CDC27, CDC42, CDC5, CDC50, CDC54, CDC6, CDC68, CDR2, CDS1, CEF1, CEM1, CFL2, CGT1, CHO1, CHO2, CHR1, CHS1, CHS2, CHS4, CHS7, CHT2, CIC1, CKA2,
CKS1, CLA4, CLB2, CLG1, CNS1, CNT, COI1, COX11, COX17, COX8, CPA2, CPP1, CRC1, CRH11, CR_00230W_A, CR_00290W_A, CR_00420W_A, CR_00430C_A, CR_00460C_A, CR_00490W_A, CR_00570W_A, CR_00710C_A, CR_00720W_A, CR_00840C_A, CR_00870C_A,
CR_00880W_A, PRP40, CR_01070W_A, CR_01100C_A, CR_01130W_A, CR_01220W_A, CR_01260W_A, CR_01280C_A, CR_01320C_A, NNF1, CR_01370C_A, CR_01380W_A, CR_01490C_A, CR_01510C_A, CR_01530C_A, CR_01550C_A, CR_01570W_A, CR_01780W_A, BIO3, CR_01950W_A, FRK1, CR_02270C_A, CR_02380C_A, CR_02390W_A, CR_02440W_A,
CR_02500W_A, CR_02550C_A, NUE1, CR_02700W_A, CR_02890C_A, ATG13, MRP21, CR_03160W_A, VHT1, CR_03350C_A, CR_03360W_A, CR_03400W_A, CR_03430W_A, CR_03480W_A, CR_03640C_A, CR_03660C_A, CR_03760W_A, CR_03780C_A, CR_03940W_A, CR_03950W_A, CR_03960C_A, CR_03980W_A, CR_04140W_A, CR_04160C_A, CR_04170W_A,
CR_04280C_A, CR_04370W_A, CR_04610C_A, CR_04620C_A, CR_04770C_A, CR_04920W_A, CR_05140W_A, CR_05150W_A, CR_05160C_A, CR_05200C_A, CR_05680C_A, CR_06010W_A, CR_06040W_A, CR_06170W_A, CR_06230W_A, CR_06330C_A, CR_06450W_A, CR_06520C_A, YBH3, CR_06840W_A, CR_06850C_A, CR_06930W_A, CR_07020W_A, CR_07080W_A, CR_07200W_A,
CR_07250C_A, CR_07260C_A, CR_07310W_A, CR_07320C_A, FUN30, CR_07660C_A, CR_07670W_A, CR_07700W_A, DBP6, CR_07870W_A, CR_07920W_A, CR_08000C_A, CR_08280W_A, CR_08380C_A, CR_08450C_A, CR_08470W_A, CR_08500W_A, CR_08900C_A, CR_09040W_A, CR_09070C_A, CR_09090C_A, CR_09100C_A, CR_09110C_A, CR_09240C_A, CR_09310W_A,
CR_09440C_A, PRP4, CR_09560C_A, CR_09570W_A, CR_09590W_A, CR_09830W_A, GNP2, CR_09940W_A, CR_10120C_A, CR_10200W_A, CR_10380C_A, CR_10390W_A, CR_10400W_A, CR_10410C_A, CR_10440W_A, CR_10470C_A, CR_10640W_A, CSM1, CR_10750C_A, CR_10800C_A, CR_10830C_A, CSH3, CSI2, CSR1, CTA8,
CTF8, CTP1, CTR1, CWC22, CYB5, CYC3, CYS3, CYS4, DAG7, DAL52, DAL8, DAL81, DBF2, DBF4, DBP2, DBP3, DBP7, DBP8, DFG10, DFI1, DFR1, DIE2, DIM1, DIP2, DIP5,
DOT4, DPM3, DPP2, DPP3, DSE1, DUN1, DUR3, ECM14, ECM3, EDC3, EGD2, ELF1, ELP3, EMP24, ENA2, ENA21, ENG1, ENP1, ENP2, ERB1, ERD1, ERG11, ERG12, ERG13, ERG2,
ERG20, ERG25, ERG28, ERG5, ERV29, ESC4, ESP1, FAD2, FAD3, FAL1, FCR3, FCY23, FEN1, FEN12, FET31, FGR2, FGR22, FGR3, FGR39, FGR41, FGR42, FHL1, FIG1, FLC1, FLU1,
FRE10, FRE7, FRP3, FRS2, FTH2, FTR2, FUR1, FUR4, FYV5, GAL102, GAP2, GAP4, GAP5, GAR1, GCA1, GCD7, GCN3, GCS1, GDA1, GDT1, GEA2, GIN1, GIN4, GLE2, GNA1,
GPA2, GPI13, GPI2, GPI7, GPT1, GST2, GUA1, GUK1, GUT1, GWT1, HAC1, HAP2, HAP41, HAS1, HBR1, HBR3, HCA4, HCH1, HCM1, HEM1, HFL1, HGH1, HGT10, HGT16, HHO1,
HIP1, HIS1, HIS7, HMX1, HNM1, BIO5, HOC1, HOL2, HPC2, HPT1, HRR25, HRT1, HSK3, HSP60, HST1, HSX11, HTS1, HUT1, HWP2, HYR1, HYR4, HYS2, IDH2, IDI1, IFF11,
IFI3, IHD2, IMG2, IMH3, IML1, IMP4, INT1, IPL1, IPP1, IPT1, IRA2, ISW2, JEN2, JIP5, KAR3, KCH1, KOG1, KRE1, KRE30, KRE6, KRE62, KRR1, KTI11, KTI12, LAC1,
LAG1, LAS1, LCB2, LEA1, LEM3, LEU4, LEU5, LIG1, LRG1, LSM6, LTV1, LYS14, LYS144, LYS4, LYS9, MAC1, MAK16, MAK21, MAL31, MCD1, MCD4, MCR1, MDJ1, MDM10, MDN1,
MEA1, MED15, MED18, MEF2, MES1, MET10, MET14, MET16, MET18, MET3, MET4, MET8, MIA40, MLH1, MMD1, MMS22, MNN11, MNN2, MNN26, MNN4, MNN9, MNT2, MNT4, MP65, MPP10,
C5_01700W_A, MRP17, MRP2, MRP20, MRP7, MRPL19, MRPL27, MRPL3, MRPL33, MRPL37, MRPL40, MRPL6, MRPL8, MRPS9, MRR1, MRS4, MRT4, MRV1, MRV2, MRV3, MRV8, MSH3, MSI3, MSS116, MSS4,
MSS51, MTG1, MTG2, MTM1, MTS1, MUP1, MYO1, NAG3, NAM7, NAN1, NAR1, NBN1, NCE103, NCS2, NDT80, NEP1, NGT1, NHP2, NIP7, NMA111, NMD3, NOC4, NOG2, NOP1, NOP10,
NOP15, NOP6, NOP8, NPL4, NPL6, NRM1, NRP1, NSA1, NUC2, NUP49, NUP60, NUP84, NUP85, OAC1, OCA1, OFI1, OGG1, OP4, OPT7, ORM1, OST1, PAM17, PAM18, PAN6, PCL1,
PDC12, PDC2, PDR17, PDX1, PEA2, PEL1, PEX3, PGA1, PGA12, PGA26, PGA27, PGA31, PGA32, PGA33, PGA37, PGA44, PGA48, PGA54, PGA57, PHA2, PHO88, PHO89, PHR1, PIR1, PLC2,
PMC1, PMI1, PMM1, PMT4, PMT5, POP3, POP4, POR1, PPG1, PPR1, PPT1, PRC3, PRE1, PRE2, PRI2, PRN4, PRO2, PRP39, PRP42, PRP5, PRS1, PRS5, PSF3, PSY2, PTC2,
PTP3, PUF3, PUP3, PWP2, PYC2, PZF1, QDR2, QDR3, RAC1, RAD54, RAD59, RAD7, RAT1, RAX1, RBE1, RBR2, RBR3, RCE1, RFC3, RCL1, RCY1, REI1, RER2, RFC4, RFG1,
RFX1, RFX2, RGD1, RHB1, RHO2, RIB5, RIM2, RIT1, RLI1, RLM1, RLP24, RMP1, RMS1, RNH1, ROA1, ROT1, RPA12, RPA190, RPB4, RPB7, RPB8, RPC10, RPC19, RPC40, RPC53,
RPF1, RPF2, RPL10, RPL16A, RPL19A, RPL25, RPL29, RPL30, RPL38, RPP1, RPP1B, RPS13, RPS16A, RPS21B, RPS22A, RPS24, RPS5, RPS7A, RPS9B, RRN11, RRP15, RRP42, RRP6, RRP8, RRP9,
RRS1, RSM22, RTA2, RTA3, RTF1, RTG3, RUB1, RXT3, SAC1, SAC7, SAL6, SAM2, SAM4, SAM50, SAP3, SAP30, SAP6, SAP7, SAP8, SAP9, SAS10, SAS2, SCH9, SCW11, SCW4,
SDA1, SDC1, SDH2, SDH4, SEC14, SEC22, SEC62, SEN15, SEN2, SER33, SET6, SFC1, SFL1, SFT2, SGD1, SHE3, SHM1, SKN1, SKO1, SLC1, SLP2, SLY41, SMC1, SMC2, SMC3,
SMD2, SMM1, SNG3, SNG4, SNM1, SNP3, SNU114, SOD2, SOD3, SOD5, SOF1, SOL1, SPB1, SPB4, SPC34, SPE1, SPE2, SPE3, SPF1, SRP40, SSF1, SSH1, SSO2, SSP96, SSR1,
SSU1, SSU72, SSZ1, STE13, STE23, STE3, STE50, STT4, SUI1, SUI2, SUI3, SUL2, SUP35, SUR7, SUT1, SUV3, SVF1, SWD3, SWI4, SYS1, TAF60, TAZ1, TBF1, TEN1, TES1,
TFC4, TIF35, TIF5, TIM13, TIM23, TIM50, TIM8, TIM9, TIP41, TLG2, TLO34, TMA19, TNA1, TOM6, TOM7, TOP1, TPO5, TRK1, TRM1, TRM12, TRM2, TRP2, TRP3, TRP4, TRP5,
TRX1, TRX2, TRY2, TSR1, TSR2, TVP18, TYS1, UBC4, UBP1, URA3, URA4, URA7, URK1, UTP13, UTP15, UTP18, UTP21, UTP22, UTP4, UTP8, VCX1, VMA11, VPH1, VPS23, VRG4,
WAR1, WOR2, WRS1, WSC1, YAH1, YBN5, YBP1, YDJ1, YHB5, YHM1, YKE2, YMC1, YML6, YOX1, YPT31, YSA1, YTM1, YVH1, ZCF20, ZCF22, ZCF3, ZCF35, ZCF4, ZCF8, ZCF9,
ZFU2, ZRT101, ZUO1, C1_13150W_A

Microarray analysis - WT vs TF Deletion (indirect evidence; PMID 23773966). Strain DAY185. Condition: Overnight cultures were diluted to OD₆₀₀ 0.2 in 100 ml YPD+uri, grown to OD₆₀₀ 1.0 at 30 °C, transferred to medium containing 1.0 M NaCl, and incubated for an additional 30 min at 30 °C. Transcription factor gene deletion. Genes positively regulated (944):
AAH1, AAP1, ABP140, ACC1, ACO1, ACP12, ACS2, ADAEC, ADE1, ADE13, ADE17, ADE4, ADE5,7, ADK1, AGP2, AHP2, AHR1, AIP2, ALK8, ALO1, ALS1, ALS3, ARD, ARG4, ARG8,
ARO1, ARO2, ARR3, ARX1, ASK1, ASN1, ATO5, ATP1, ATP14, ATP18, ATP19, ATP4, BAS1, BFR1, BIO2, BMS1, BMT1, BMT5, BNA4, BRG1, BTA1, BUD21, BUD22, BUD23, C1_00270W_A,
NAA25, C1_00540C_A, C1_00830W_A, C1_00880W_A, C1_01130W_A, C1_01160C_A, C1_01530C_A, C1_01860W_A, C1_01910W_A, C1_02040C_A, C1_02090C_A, C1_02310C_A, C1_02770W_A, C1_03370W_A, C1_03410W_A, C1_03620C_A, C1_03720C_A, C1_03750W_A, C1_03790C_A, C1_03830C_A, CIS308, C1_04040C_A, C1_04120C_A, C1_04360C_A, C1_04370C_A,
C1_04590W_A, REC8, C1_04710C_A, C1_04720W_A, C1_04840C_A, C1_04850C_A, C1_05160C_A, C1_05230W_A, C1_05630C_A, C1_05650W_A, C1_05720W_A, QCR10, C1_06190C_A, C1_06620C_A, C1_06670W_A, C1_06760C_A, C1_06820W_A, C1_06870C_A, C1_06890C_A, C1_07150W_A, C1_07440W_A, C1_07490C_A, C1_07560W_A, C1_07920W_A, C1_07950C_A,
C1_07960W_A, C1_07990C_A, C1_08110W_A, C1_08760W_A, C1_08820C_A, C1_08860C_A, C1_08930C_A, C1_09040C_A, C1_09220W_A, C1_09320C_A, C1_09330W_A, C1_09350W_A, C1_09430W_A, C1_09540W_A, C1_09620C_A, C1_09710C_A, C1_10620W_A, C1_10880W_A, C1_10950C_A, C1_10970W_A, C1_11080W_A, C1_11120C_A, C1_11260C_A, C1_11610C_A, CIS312,
C1_11800C_A, C1_11940C_A, C1_12000C_A, C1_12180C_A, C1_12350W_A, C1_12440W_A, C1_12570C_A, C1_12680W_A, C1_12760W_A, C1_12800W_A, C1_12940C_A, C1_13100W_A, C1_13270W_A, C1_13290W_A, C1_13380W_A, C1_13430C_A, C1_13560W_A, C1_13810W_A, C1_14080W_A, C1_14160W_A, C1_14190C_A, C1_14200W_A, HMA1, C2_00230W_A, C2_00900W_A,
C2_01070W_A, C2_01160W_A, C2_01440C_A, C2_01500W_A, C2_01570W_A, C2_01750C_A, C2_02050C_A, C2_02310W_A, C2_02540W_A, C2_02650C_A, C2_02660W_A, C2_02710C_A, ERI1, C2_03000C_A, C2_03020C_A, C2_03130W_A, C2_03210W_A, C2_03290W_A, C2_03450W_A, C2_03490C_A, C2_03800C_A, C2_03890W_A, C2_04080W_A, C2_04110W_A, C2_04330C_A,
TIF33, C2_04450W_A, C2_04520C_A, C2_04820W_A, C2_05270W_A, C2_05390C_A, C2_05400W_A, C2_05410W_A, C2_05840W_A, C2_05960C_A, PPX1, C2_06270W_A, C2_06440C_A, C2_06530W_A, SKY2, C2_06630C_A, C2_06850W_A, HSH49, C2_07250C_A, C2_07290W_A, C2_07910C_A, C2_08150W_A, C2_08180C_A, C2_08520C_A, C2_08620W_A,
C2_08700C_A, C2_08750W_A, C2_08840W_A, C2_09100C_A, C2_09110C_A, C2_09500W_A, C2_09660W_A, C2_09860C_A, C2_09880C_A, C2_10070W_A, C2_10630W_A, C2_10740C_A, C3_00170C_A, C3_00210C_A, C3_00270C_A, C3_00300W_A, C3_00790W_A, EIS1, C3_00910W_A, C3_01060W_A, C3_01150C_A, C3_01180C_A, C3_01560W_A, C3_01570W_A, PMP3,
C3_02020W_A, C3_02040C_A, C3_02140C_A, C3_02180C_A, C3_02350W_A, C3_03070W_A, C3_03470W_A, QCR6, C3_04100W_A, C3_04370C_A, SNU13, C3_04450C_A, C3_04730C_A, C3_04810C_A, C3_05150W_A, C3_05160C_A, C3_05250C_A, C3_05440C_A, C3_05540C_A, C3_05750C_A, C3_05900W_A, C3_06370C_A, C3_06390W_A, C3_06420C_A, C3_06540C_A,
C3_06560W_A, C3_06760W_A, C3_07110W_A, C3_07130W_A, C3_07140C_A, C3_07400W_A, C3_07420W_A, PRP19, C3_07600W_A, HIR3, C3_07700W_A, C3_07800C_A, C4_00490W_A, C4_00660W_A, C4_00730C_A, C4_00750C_A, C4_00920C_A, C4_00940W_A, C4_00950C_A, C4_01230C_A, C4_01240C_A, C4_01500W_A, C4_01820C_A, C4_01930C_A, C4_02510W_A,
C4_02780W_A, C4_02850W_A, C4_02880C_A, C4_03040W_A, C4_03050C_A, C4_03170W_A, C4_03230C_A, C4_03690C_A, C4_03720C_A, C4_03730C_A, C4_03830W_A, C4_03960W_A, C4_04380C_A, C4_04390W_A, C4_04400C_A, C4_04600C_A, C4_04860W_A, C4_04920W_A, C4_04930C_A, C4_04970C_A, C4_04980W_A, C4_05010W_A, PIS1, C4_05230C_A, C4_05250W_A,
C4_05440C_A, C4_05650W_A, NUM11, C4_06210C_A, C4_06450W_A, CCJ1, RVB1, C4_06840W_A, C4_07060W_A, C4_07150W_A, C5_00150C_A, C5_00260W_A, C5_00280C_A, C5_00310C_A, C5_00390C_A, C5_00400C_A, C5_00530W_A, C5_00550C_A, DNF2, C5_00580W_A, C5_01000C_A, C5_01040W_A, C5_01110W_A, C5_01170W_A, C5_01540W_A,
C5_01550C_A, C5_01610W_A, C5_01960C_A, C5_02070C_A, C5_02190C_A, C5_02330W_A, OPY1, C5_02410C_A, C5_02680W_A, C5_03000C_A, SNU66, LSM7, C5_03430W_A, C5_03530C_A, C5_03640W_A, C5_03700C_A, C5_03740W_A, C5_03920C_A, C5_03930C_A, C5_03960W_A, C5_04610W_A, C5_04690C_A, C5_04720C_A, C5_04860C_A, C5_04910W_A,
C5_04990W_A, C5_05340W_A, C6_00290W_A, C6_00560W_A, C6_00730W_A, C6_01450C_A, C6_01560W_A, C6_01870C_A, C6_01890C_A, C6_02020C_A, SLM2, CMI1, C6_02200C_A, C6_02230W_A, C6_02310W_A, C6_02330W_A, C6_02420W_A, C6_02430W_A, C6_02480W_A, VPS9, C6_03220W_A, C6_03310W_A, C6_03370W_A, C6_03590C_A, C6_03800C_A,
C6_04070C_A, C6_04180W_A, C6_04440C_A, C6_04530C_A, C7_00160C_A, C7_00190W_A, C7_00270W_A, C7_00430W_A, C7_00490C_A, C7_00500W_A, C7_00600C_A, C7_00770W_A, C7_01010W_A, C7_01030C_A, C7_01150W_A, C7_01160C_A, C7_01210C_A, C7_01270C_A, QCE1, C7_01500W_A, C7_01710W_A, C7_01940C_A, C7_01950W_A, C7_02090C_A, C7_02260W_A,
C7_02280W_A, C7_02340C_A, C7_02460C_A, C7_02540W_A, C7_02550C_A, C7_02630W_A, C7_02660C_A, EPT1, C7_02930C_A, C7_03040W_A, C7_03400C_A, C7_03640C_A, C7_03660C_A, C7_03830C_A, C7_03990C_A, C7_04150W_A, C7_04200C_A, CAM1, CCT7, CDG1, CFL2, CHR1, CHS1, CHT1, CIC1,
CIT1, CKS1, CLG1, COI1, COQ5, COX13, COX4, COX6, COX7, COX8, COX9, CPA1, CPH2, CPR6, CRD2, CRG1, CR_00460C_A, CR_00530W_A, CR_01300W_A, CR_01380W_A, CR_01410C_A, CR_01420W_A, CR_01530C_A, CR_01720W_A, CR_01780W_A,
CR_01950W_A, FRK1, CR_02420W_A, CR_02620C_A, CR_02800C_A, CR_02890C_A, ATG13, CR_03020C_A, CR_03360W_A, CR_03480W_A, CR_03510W_A, CR_03540W_A, CR_03710C_A, CR_03780C_A, CR_03840C_A, CR_03940W_A, CR_04160C_A, CR_04170W_A, CR_04240C_A, CR_04280C_A, CR_04300W_A, CR_04370W_A, CR_04650W_A, CR_04750W_A, CR_04770C_A,
CR_04980C_A, CR_05330W_A, CR_05550C_A, CR_05840W_A, VPS75, CR_06060W_A, SPC97, CR_06840W_A, CR_06850C_A, CR_07080W_A, CR_07120C_A, CR_07460C_A, CR_07470W_A, DBP6, CR_07830C_A, CR_07840C_A, CR_08080W_A, CR_08420W_A, CR_08450C_A, CR_08470W_A, CR_08830W_A, CR_08980C_A, CR_09040W_A, CR_09110C_A, CR_09190C_A,
CR_09390C_A, CR_09440C_A, CR_09460C_A, CR_09740W_A, CR_09940W_A, CR_10020C_A, CR_10170C_A, CR_10200W_A, CR_10410C_A, CR_10430C_A, CR_10470C_A, VPS3, CSM1, CR_10750C_A, SMD1, CSE4, CSI2, CTR1, CUP9, CYC1, CYC3, CYK3, CYS4, CZF1, DAP2,
DBF2, DBP2, DBP3, DBP7, DBP8, DCK1, DED1, DED81, DIM1, DIP2, DIP5, DLD2, DOT4, DUS4, ECE1, ECM33, ECM42, EGD1, ELA1, ELF1, ENP1, ENP2, ERB1, ERG1, ERG13,
ERG2, ERG25, ERG251, ERG5, ERG6, EXG2, FAD2, FAD3, FAS2, FAV2, FET31, FET33, FGR51, FMA1, FRE7, FRS1, FTR1, FTR2, FUM11, FUR1, FUS1, FYV5, GAL4, GAR1, GCA1,
GCD11, GCD6, GDE1, GIG1, GIM5, GIN1, GLN4, GLT1, GPT1, GUA1, GUK1, GUS1, HAC1, HAM1, HAS1, HAT1, HBR1, HBR3, HCA4, HEM3, HEX1, HGC1, HGH1, HGT10, HGT3,
HGT5, HHO1, HIS1, HIT1, HMG1, HMS1, HMT1, HNM1, HNM4, HOL4, HPD1, HPT1, HSP31, HST3, HTS1, HYS2, IDH1, IFE2, ILV3, IMH3, IMP4, INO2, IPT1, IQG1, IRR1,
ISA1, ISU1, ITR1, JIP5, KCS1, KRE1, KRE30, KRR1, KRS1, KTI12, KTR2, LAC1, LAG1, LDG3, LEU4, LHP1, LIG4, LIP3, LTE1, LTV1, LYS12, LYS144, LYS21, MAK16, MAK21,
MAK5, MAL31, MCD4, MCM2, MCM6, MSC7, MDG1, MDM34, MDN1, MED3, MEP1, MET1, MET10, MET28, MEU1, MFA1, MIG1, MIS12, MIT1, MLT1, MMS21, MNN12, MNN2, MNN21, MNN22,
MPP10, MRR2, MRT4, MRV5, MRV8, MSH6, MSO1, MTG1, MTO1, MUP1, MUQ1, NAG3, NAN1, NAT4, NCB2, NCS2, NDH51, NDT80, NEP1, NHP2, NMA111, NMD3, NMD5, NOC2, NOC4,
NOG1, NOG2, NOP1, NOP10, NOP13, NOP14, NOP15, NOP4, NOP5, NOP6, NSA1, NSA2, NTF2, NUO1, OFI1, OGG1, OLE2, OP4, OPI1, OPT6, OPY2, PAN1, PBS2, PCL7, PDC12,
PDR17, PES1, PGA1, PGA14, PGA22, PGA23, PGA26, PGA27, PGA31, PGA37, PGA39, PGA54, PGA58, PGA59, PGA61, PMI1, POL1, POL2, POL93, POP4, POS5, PPS1, PRE1, PRP8, PRS5,
PRX1, PSO2, PTH1, PTP2, PTP3, PUS7, PUT2, PWP1, PWP2, QCR2, QCR9, RAD18, RAD32, RAD51, RBE1, RBK1, RBR1, RBT5, RCH1, RCL1, REG1, REI1, RFC4, RFX2, RHD3,
RHR2, RIB4, RIB5, RIM1, RIO2, RIP1, RIT1, RKI1, RLI1, RLP24, RMS1, RNA1, ROA1, RPA135, RPA190, RPA34, RPB8, RPC10, RPC19, RPC40, RPF1, RPF2, RPG1A, RPL10, RPL12,
RPL13, RPL16A, RPL18, RPL27A, RPL29, RPL39, RPL40B, RPL5, RPL7, RPL9B, RPN4, RPO26, RPO41, RPP0, RPP1A, RPP1B, RPP2B, RPS12, RPS14B, RPS15, RPS16A, RPS18, RPS19A, RPS20, RPS21B,
RPS22A, RPS28B, RPS30, RPS5, RPS8A, RRN3, RRP15, RRP42, RRP6, RRP8, RRP9, RRS1, RTA3, RVS162, SAH1, SAP6, SAP7, SAS10, SDA1, SDH12, SDH2, SEN1, SER33, SES1, SGD1,
SGT1, SIK1, SKN2, SKO1, SMC1, SMF12, SMM1, SNP3, SOF1, SPB1, SPB4, SPC34, SPE3, SPF1, SPR1, SPT23, SRP40, SSF1, SSO2, SSR1, SSU1, SSZ1, STE50, STP2, STR2,
SUA71, SUI2, SUT1, SVF1, SWI6, TCC1, TCP1, TEC1, TEM1, THG1, THS1, TIF11, TIF3, TIF34, TIF4631, TIF5, TIM50, TMA19, TNA1, TOM22, TOP1, TRM1, TRM9, TRP2, TRP3,
TRY3, TSC11, TSR1, TSR2, TUB2, TYS1, UGA33, UPC2, URA2, URA5, URA7, UTP15, UTP18, UTP20, UTP21, UTP4, UTP5, UTP8, UTP9, VAS1, VPS23, VRG4, VTC3, VTC4, WSC4,
